Text mining of the figure suggests these Homo sapiens genes: WWP1, UBE2Q2, VHL, RING1, KDM5C, PTEN, PTENP1, MTOR, EGFR, FGF10, SMO, PTCH1, SUFU, SMAD1

Caption: Genes with mutations detected in tumor samples are colored blue.
Paper: Independent Tumor Origin in Two Cases of Synchronous Bilateral Clear Cell Renal Cell Carcinoma. Zhengguo Ji, et al. Sci Rep. 2016;6:29267. PMC4935960, F6
Pathway figure: Independent Tumor Origin in Two Cases of Synchronous Bilateral Clear Cell Renal Cell Carcinoma
